NMD3 adaptor activity
Organism: Saccharomyces cerevisiae S288C
Type: Gene Ontology causal activity model
Gene products: CRM1, NMD3, RPL10

Activities:
1. protein-macromolecule adaptor activity, enabled by NMD3 [PMID 11313466]
   input: RPL10 [PMID 11313466]; CRM1 [PMID 11313466]
2. protein-macromolecule adaptor activity, enabled by NMD3 [PMID 11086007]